# UDP-N-acetyl-D-galactosamine + Type IIIH glycolipid <=> UDP + Type IIIA glycolipid
KEGG reaction R06197

[Equation]
UDP-N-acetyl-D-galactosamine + Type IIIH glycolipid <=> UDP + Type IIIA glycolipid

[Pathways]
- Glycosphingolipid biosynthesis - lacto and neolacto series (map00601)
- Metabolic pathways (map01100)

[Enzymes]
- glycoprotein-fucosylgalactoside alpha-N-acetylgalactosaminyltransferase (EC 2.4.1.40)

[Orthologs]
- histo-blood group ABO system transferase (ABO, K00709): human ABO
